coumaryl-alcohol (cpd29952) in ModelSEED biochemistry

Formed in:
- H2O + p-Coumaryl alcohol 4-O-glucoside <=> D-Glucose + coumaryl-alcohol (rxn31914, EC 3.2.1.126)
- NADPH + H+ + p-Coumaraldehyde <=> NADP + coumaryl-alcohol (rxn32400, EC 1.1.1.195)
Consumed in:
- UDP-glucose + coumaryl-alcohol <=> UDP + p-Coumaryl alcohol 4-O-glucoside (rxn32709, EC 2.4.1.111)